Fatty acid degradation in Crypthecodinium cohnii
Subsystem of Berzins2022 - Crypthecodinium cohnii medium scale model (BioModels MODEL2112300001), a genome-scale metabolic model of Crypthecodinium cohnii. It holds 16 reactions.

reaction | equation | compartment | EC | gene rule | PMID
Butanoyl-CoA:oxygen 2-oxidoreductase | FAD + Butanoyl-CoA ⇌ Crotonoyl-CoA + FADH2 | cytoplasm | 1.3.3.6, 1.3.8.1, 1.3.8.7, 1.3.99.- | - | -
Lauroyl-CoA:acetyl-CoA C-acyltransferase | Acetyl-CoA + Lauroyl-CoA ⇌ CoA + 3-Oxotetradecanoyl-CoA | cytoplasm | 2.3.1.16 | - | -
(S)-3-Hydroxytetradecanoyl-CoA:NAD+ oxidoreductase | NAD+ + (S)-3-Hydroxytetradecanoyl-CoA ⇌ NADH + 3-Oxotetradecanoyl-CoA | cytoplasm | 1.1.1.35, 1.1.1.211 | - | -
(S)-3-Hydroxytetradecanoyl-CoA hydro-lyase | (S)-3-Hydroxytetradecanoyl-CoA ⇌ H2O + trans-Tetradec-2-enoyl-CoA | cytoplasm | 4.2.1.17, 4.2.1.74 | - | -
Octanoyl-CoA:acetyl-CoA C-acyltransferase | Acetyl-CoA + Octanoyl-CoA ⇌ CoA + 3-Oxodecanoyl-CoA | cytoplasm | 2.3.1.16 | - | -
(S)-hydroxydecanoyl-CoA:NAD+ oxidoreductase | NAD+ + (S)-Hydroxydecanoyl-CoA ⇌ NADH + H+ + 3-Oxodecanoyl-CoA | cytoplasm | 1.1.1.35, 1.1.1.211 | - | -
Lauroyl-CoA:(acceptor) 2,3-oxidoreductase | FAD + Lauroyl-CoA ⇌ FADH2 + 2-trans-Dodecenoyl-CoA | cytoplasm | 1.3.3.6, 1.3.8.7, 1.3.8.8, 1.3.99.- | - | -
(S)-3-Hydroxydodecanoyl-CoA hydro-lyase | (S)-3-Hydroxydodecanoyl-CoA ⇌ H2O + 2-trans-Dodecenoyl-CoA | cytoplasm | 4.2.1.17, 4.2.1.74 | - | -
myristoyl-CoA:acetylCoA C-myristoyltransferase | Acetyl-CoA + Tetradecanoyl-CoA ⇌ CoA + 3-Oxopalmitoyl-CoA | cytoplasm | 2.3.1.16, 2.3.1.155 | - | -
(S)-3-Hydroxyhexadecanoyl-CoA:NAD+ oxidoreductase | NAD+ + (S)-3-Hydroxyhexadecanoyl-CoA ⇌ NADH + H+ + 3-Oxopalmitoyl-CoA | cytoplasm | 1.1.1.35, 1.1.1.211 | - | -
(S)-3-Hydroxyhexadecanoyl-CoA hydro-lyase | (S)-3-Hydroxyhexadecanoyl-CoA ⇌ H2O + trans-Hexadec-2-enoyl-CoA | cytoplasm | 4.2.1.17, 4.2.1.74 | - | -
Palmitoyl-CoA:oxygen 2-oxidoreductase | FAD + Palmitoyl-CoA ⇌ FADH2 + trans-Hexadec-2-enoyl-CoA | cytoplasm | 1.3.3.6, 1.3.8.7, 1.3.8.8, 1.3.8.9 | - | -
(S)-3-hydroxydodecanoyl-CoA:NAD+ oxidoreductase | NAD+ + (S)-3-Hydroxydodecanoyl-CoA ⇌ NADH + H+ + 3-Oxododecanoyl-CoA | cytoplasm | 1.1.1.35, 1.1.1.211 | - | -
Acetyl CoA C acyltransferase  decanoyl CoA | Acetyl-CoA + Decanoyl-CoA ⇌ CoA + 3-Oxododecanoyl-CoA | cytoplasm | 2.3.1.16 | - | -
(S)-Hydroxydecanoyl-CoA hydro-lyase | (S)-Hydroxydecanoyl-CoA ⇌ H2O + trans-Dec-2-enoyl-CoA | cytoplasm | 4.2.1.17, 4.2.1.74 | - | -
decanoyl-CoA:electron-transfer flavoprotein 2,3-oxidoreductase[m] | FAD + Decanoyl-CoA ⇌ FADH2 + trans-Dec-2-enoyl-CoA | cytoplasm | 1.3.3.6, 1.3.8.7, 1.3.8.8, 1.3.99.- | - | -